Data on one enzyme class from the literature (BRENDA) (part 7 of 11)

Specific activity (continued):
- 411 µmol/min/mg (native enzyme at 100°C); Pyrococcus furiosus [Diruggiero 1995]
- 419 µmol/min/mg (recombinant enzyme at 75°C); Pyrococcus furiosus [Diruggiero 1995]
- 423 µmol/min/mg (at 70°C); Saccharolobus solfataricus [Schinkinger 1991]
- 423 µmol/min/mg (recombinant enzyme at 90°C); Pyrococcus furiosus [Diruggiero 1995]
- 47 µmol/min/mg; Bacillus subtilis [Kimura 1977]
- 5.18 µmol/min/mg (NADPH dependent activity in cells grown on medium containing 1 mM NH4Cl); Bacteroides fragilis [Yamamoto 1987b]
- 5.9 µmol/min/mg (low-activity form of the enzyme, NADP+ dependent deamination); Bacteroides fragilis [Saito 1988]
- 55 µmol/min/mg (recombinant S448P mutant enzyme, maximal activity in the presence of 6 mM leucine); Homo sapiens [Fang 2002]
- 58 µmol/min/mg (isozyme 3); Chlamydomonas reinhardtii [Moyano 1992]
- 67 µmol/min/mg (isozyme 2); Chlamydomonas reinhardtii [Moyano 1992]
- 69 µmol/min/mg (recombinant S448P mutant enzyme, maximal activity in the presence of 0.2 mM ADP); Homo sapiens [Fang 2002]
- 7.53 µmol/min/mg; Anguilla anguilla [Tang 1992]
- 73 µmol/min/mg (recombinant R463A mutant enzyme, basal activity); Homo sapiens [Fang 2002]
- 74 µmol/min/mg (recombinant H454Y mutant enzyme, basal activity); Homo sapiens [Fang 2002]
- 79.4 µmol/min/mg (purified enzyme, pH 8.0, 70°C); uncultured bacterium [Amenabar 2012]
- 83 µmol/min/mg; Saccharolobus solfataricus [Ahn 2000]
- 84 µmol/min/mg (recombinant wild-type enzyme, basal activity); Homo sapiens [Fang 2002]

Function:
- GDH1 has an advanced structure that also encompasses the antenna showing that the entire hexamer undergoes substantial conformational changes during each catalytic cycle. As the catalytic cleft opens the NAD+ domain moves away from the glutamate binding domain, twisting around the antenna in a clockwise direction along with concomitant clockwise rotation of the ascending alpha-helix of the antenna. In addition, the small alpha-helix of the antenna (at the end of its descending random coil) undergoes striking conformational changes as the catalytic mouth opens. The importance of this small helix is underscored by observations showing that mutation of amino acids located in this helix in hGDH1 attenuate GTP inhibition leading to hyperinsulinemia/hyperammonemia (HI/HA) syndrome; Homo sapiens [Plaitakis 2017]
- glutamate dehydrogenase (GDH) from Thermus thermophilus is composed of two heterologous subunits, GdhA and GdhB. In the heterocomplex, GdhB acts as the catalytic subunit, whereas GdhA lacks enzymatic activity and acts as the regulatory subunit for activation by leucine. TTC1249 (APRTh), which is annotated as adenine phosphoribosyltransferase but lacks the enzymatic activity, forms a ternary complex with the enzyme heterodimer. The ternary complex exhibits GDH activity that is activated by leucine, as observed for the GdhA-GdhB binary complex; Thermus thermophilus [Tomita 2019]
- glutamate is bound to the active site of GdhB, the GdhB-Glu complex takes an open-like structure. No substrate is found in the active site of the GdhAGdhB-Leu complex, while six leucine molecules are found at the interfaces of three subunits; Thermus thermophilus [Tomita 2011]
- transgenic mice overexpressing the enzyme in brain have decreases in MAP2A labeling of dendrites and in synaptophysin labeling of presynaptic terminals, increasing in neuronal numbers and dendrite and presynaptic terminal labeling with advancing age, and show decreases in long-term potentiation of synaptic activity and in spine density in dendrites of CA1 neurons. Despite overexpression of Glud1 in all neurons of the central nervous system, the Tg mice suffer neuronal losses in select brain regions, e.g., the CA1 but not the CA3 region, dendrite structure and neuronal numbers in brains of transgenic mice, overview. The transgenic mice are significantly more resistant than wild-type mice to induction and duration of anesthesia produced by anesthetics that suppress Glu neurotransmission, phenotype, overview; Mus musculus [Bao 2009]
- evolution (GDH is a widely distributed enzyme among all domains of life. Mammalian GDH is regulated allosterically by multiple metabolites, in which the antenna helix plays a key role to transmit the allosteric signals. In contrast, bacterial GDH is believed not to be regulated allosterically because it lacks the antenna helix); Thermus thermophilus [Tomita 2019]
- evolution (while GDH in most mammals is encoded by a single GLUD1 gene, humans and other primates have acquired a GLUD2 gene with distinct tissue expression profile); Homo sapiens [BRENDA reference 725866]
- evolution (while most mammals possess a single GDH1 protein (hGDH1 in the human) that is highly expressed in the liver, humans and other primates have acquired, via duplication, an hGDH2 isoenzyme with distinct functional properties and tissue expression profile. hGDH2 underwent rapid evolutionary adaptation, acquiring unique properties that enable enhanced enzyme function under conditions inhibitory to its ancestor hGDH1. These are thought to provide a biological advantage to humans with hGDH2 evolution occurring concomitantly with human brain development); Homo sapiens [Plaitakis 2017]
- evolution (while most mammals possess a single GDH1 protein (hGDH1 in the human) that is highly expressed in the liver, humans and other primates have acquired, via duplication, an hGDH2 isoenzyme with distinct functional properties and tissue expression profile. hGDH2 underwent rapid evolutionary adaptation, acquiring unique properties that enable enhanced enzyme function under conditions inhibitory to its ancestor hGDH1. These are thought to provide a biological advantage to humans with hGDH2 evolution occurring concomitantly with human brain development. A major evolutionary adaptation of hGDH2 is the ability of the enzyme to downregulate its activity in the absence of allosteric effectors); Homo sapiens [Plaitakis 2017]
- evolution hGDH2 emerged recently via retroposition during primate evolution, being only present in humans and some closely related great apes. Functional evolution of hGDH isoenzymes, overview. Reflecting the very recent emergence of hGDH2 from hGDH1, the two human proteins show very high amino acid sequence homology (about 97%), differing in only 15 of 505 amino acids in their mature forms. Despite this similarity, hGDH2 has unique enzymatic and regulatory properties. These include GTP resistance and low basal activity amenable to activation by ADP and/or L-leucine, lower optimal pH and relative sensitivity to thermal inactivation. These properties are to a large extent associated with only two of the 15 amino acid substitutions that occurred in the course of hGDH2 evolution. In particular, the Gly456 to Ala substitution confers GTP resistance, whereas the Arg443 to Ser change is associated with lower basal activity, though still permitting activation by ADP; Homo sapiens [Dimovasili 2021]
- evolution reflecting the very recent emergence of hGDH2 from hGDH1, the two human proteins show very high amino acid sequence homology (about 97%), differing in only 15 of 505 amino acids in their mature forms. Despite this similarity, hGDH2 has unique enzymatic and regulatory properties; Homo sapiens [Dimovasili 2021]
- malfunction (deregulation of hGDH1/2 is implicated in the pathogenesis of several human disorders); Homo sapiens [Plaitakis 2017]
- malfunction (deregulation of hGDH1/2 is implicated in the pathogenesis of several human disorders. Glioma cells with the R132H IDH1 mutation show selective inhibition of GLUD2 expression markedly slows cell growth. xpression of GLUD2 (but not GLUD1) promotes tumor expansion, suggesting that R132H IDH1 glioma cells proliferate by utilizing enhanced glutamate flux through the GLUD2 pathway); Homo sapiens [Plaitakis 2017]
- malfunction (growth analysis of the aprth knockout strain (Tt27DELTAAPRTh) and aprth-overexpressing strain (Tt27NStHisAPRTh) of Thermus thermophilus in minimal medium. The Tt27DELTAAPRTh strain exhibits delayed growth and requires approximately 36 h to reach the early stationary phase, whereas the wild-type strain reaches this phase after 21 h of cultivation. The overexpressing Tt27NStHisAPRTh strain exhibits better growth than even the wild-type strain); Thermus thermophilus [Tomita 2019]
- metabolism (GDH1 is the protein partner for pyridoxamine 5'-phosphate-form of the mitochondrial branched chain aminotransferase (PMP-BCATm). Facilitating the recycling of BCATm to form metabolon, GDH1 acts as a catalytic machine); Rattus norvegicus [Islam 2010]
- metabolism (glutamate dehydrogenase pathway and its roles in cell and tissue biology in health and disease, , glutamate dehydrogenase (GDH) pathway and the Krebs cycle function, oxidative deamination of glutamate by hGDH1 and hGDH2 generates 2-oxoglutarate, ammonia and NADH orNADPH, regulation of the isozymes, detailed overview); Homo sapiens [Plaitakis 2017]
- metabolism (glutamate dehydrogenase pathway and its roles in cell and tissue biology in health and disease, glutamate dehydrogenase (GDH) pathway and the Krebs cycle function, oxidative deamination of glutamate by hGDH1 and hGDH2 generates 2-oxoglutarate, ammonia and NADH orNADPH, regulation of the isozymes, detailed overview); Homo sapiens [Plaitakis 2017]
- metabolism the enzyme is involved in the nitrogen distribution during primary assimilation, photorespiratory re-assimilation and translocation in Arabidopsis thaliana, overview. Traditional route of glutamate formation via the 2-oxoglutarate amination with NH4+ is persued by mitochondrial NADH-glutamate dehydrogenase Arabidopsis thaliana; Arabidopsis thaliana [Suzuki 2021]
- physiological function (GDH catalyzes the synthesis and degradation of glutamate using NAD(P)(H). Bacterial GDH is believed not to be regulated allosterically because it lacks the antenna helix. TtGDH is activated by AMP in a complex with APRTh where APRTh is necessary for the AMP-mediated allosteric activation of TtGDH. L-Leucine is also required for allosteric regulation/activation of the enzyme); Thermus thermophilus [Tomita 2019]
- physiological function (allosteric activation and inhibition is important for enzyme regulation, overview); Bos taurus [Treberg 2010]
- physiological function (in a gene disruption strain of GDH, only threonine dehydrogenase activity is detected, indicating that activities toward Gln/Ala/Val/Cys are dependent on GDH. The disruption strain cannot grow in a medium in which growth is dependent on amino acid catabolism, GDH may be the only enzyme that can discharge the electrons (to NADP+/NAD+) released from amino acids in their oxidation to 2-oxoacids. In a medium containing excess pyruvate, the disprution strain displays normal growth, but higher degrees of amino acid catabolism are observed); Thermococcus kodakarensis [Yokooji 2013]
- physiological function (in transgenic Nicotiana tabacum the GDH protein accumulates in the mitochondria of mesophyll cells and in the mitochondria of the phloem companion cells. Overexpression induces major changes in carbon and nitrogen metabolite accumulation and a reduction in growth characterized by a decrease in the amount of sucrose, starch and glutamine in the leaves, and accompanied by an increase in the amount of nitrate and chlorophyl. There is an increase in the content of asparagine and a decrease in proline. Overexpressing the genes GDHA and GDHB individually or simultaneously induces a differential accumulation of glutamate and glutamine and a modification of the glutamate to glutamine ratio); Nicotiana plumbaginifolia [Terce-Laforgue 2013]
- physiological function (influence of alcohol on leukocyte GLDH activity, its diagnostic value, influence on metabolism and cells toxicity is analysed. Examination is conducted in 238 alcoholics and in 244 healthy persons. A fast increase of leukocyte GLDH activity after break in alcohol consumption is found. After 24 hours, activity increases by 21.8% (median 31.6%), after seven days by 33% (median 52%), yet after a short interval since last alcohol intake (up to 48 hours), it increases by 32% (median 36%)); Homo sapiens [Kravos 2009]
- physiological function (the enzyme catalyzes the reversible conversion of glutamate to 2-oxoglutarate and ammonia while reducing NAD(P)+ to NAD(P)H serving both catabolic and anabolic reactions. In mammalian tissues, oxidative deamination of glutamate via GDH generates 2-oxoglutarate, which is metabolized by the Krebs cycle, leading to the synthesis of ATP. In addition, the GDH pathway is linked to diverse cellular processes, including ammonia metabolism, acid-base equilibrium, redox homeostasis (via formation of fumarate), lipid biosynthesis (via oxidative generation of citrate), and lactate production. hGDH2 is co-expressed with hGDH1 in human brain, kidney, testis and steroidogenic organs, but not in the liver. In human cerebral cortex, hGDH1 and hGDH2 are expressed in astrocytes, the cells responsible for removing and metabolizing transmitter glutamate, and for supplying neurons with glutamine and lactate. In human testis, hGDH2 (but not hGDH1) is densely expressed in the Sertoli cells, known to provide the spermatids with lactate and other nutrients. In steroid producing cells, hGDH1/2 is thought to generate reducing equivalents (NADPH) in the mitochondria for the biosynthesis of steroidal hormones. Lastly, up-regulation of hGDH1/2 expression occurs in cancer, permitting neoplastic cells to utilize glutamine/glutamate for their growth. In addition to contributing to Krebs cycle anaplerosis and energy production, GDH function is linked to redox homeostasis and cell signaling processes. By regulating bioenergetics and redox homeostasis human GDH1/2 have emerged as key players in the pathogenesis of human neoplasias and as therapeutic targets for halting tumor development and expansion); Homo sapiens [Plaitakis 2017]
- physiological function (the enzyme catalyzes the reversible conversion of glutamate to 2-oxoglutarate and ammonia while reducing NAD(P)+ to NAD(P)H serving both catabolic and anabolic reactions. In mammalian tissues, oxidative deamination of glutamate via GDH generates 2-oxoglutarate, which is metabolized by the Krebs cycle, leading to the synthesis of ATP. In addition, the GDH pathway is linked to diverse cellular processes, including ammonia metabolism, acid-base equilibrium, redox homeostasis (via formation of fumarate), lipid biosynthesis (via oxidative generation of citrate), and lactate production. hGDH2 is co-expressed with hGDH1 in human brain, kidney, testis and steroidogenic organs, but not in the liver. In human cerebral cortex, hGDH1 and hGDH2 are expressed in astrocytes, the cells responsible for removing and metabolizing transmitter glutamate, and for supplying neurons with glutamine and lactate. In human testis, hGDH2 (but not hGDH1) is densely expressed in the Sertoli cells, known to provide the spermatids with lactate and other nutrients. In steroid producing cells, hGDH1/2 is thought to generate reducing equivalents (NADPH) in the mitochondria for the biosynthesis of steroidal hormones. Lastly, upregulation of hGDH1/2 expression occurs in cancer, permitting neoplastic cells to utilize glutamine/glutamate for their growth. In addition to contributing to Krebs cycle anaplerosis and energy production, GDH function is linked to redox homeostasis and cell signaling processes. By regulating bioenergetics and redox homeostasis human GDH1/2 have emerged as key players in the pathogenesis of human neoplasias and as therapeutic targets for halting tumor development and expansion); Homo sapiens [Plaitakis 2017]
- physiological function (the enzyme provides a pathway for ammonium assimilation); Teladorsagia circumcincta [Umair 2012]
- physiological function (the enzyme provides a pathway for ammonium assimilation, although the activity for ammonium is low); Haemonchus contortus [Umair 2012]
- physiological function enzyme is able to complement an Escherichia coli glutamate auxotroph lacking glutamate dehydrogenase; Streptococcus equinus [Ando 2016]
- physiological function in vitro, GDH catalyzes the reversible deamination of Glu to NH4 +, 2-oxoglutarate forming NADH. The reversible lethal phenotype of gltS mutants reveals that mitochondrial NADH-GDH is unable to re-assimilate photorespiratory NH3 produced within the same organelle although its amination activity. In vitro is several fold higher than the glutamate synthase isozyme Fd-GOGAT (EC 1.4.7.1) activity. The in vivo direction of reversible NADH-GDH reaction is controversial. NADH-GDH can exist as two homohexamers of either alpha subunit encoded by GDH1 or beta subunit encoded by GDH2 and five heterohexamers containing both alpha and beta subunits in Arabidopsis thaliana as observed in other plants Arabidopsis thaliana; Arabidopsis thaliana [Suzuki 2021]
- physiological function isozyme hGDH2 is found in both human astrocytes and neurons, where it is thought to contribute to glutamate handling, both as a neurotransmitter and as a metabolic intermediate. It plays a putative role in early nervous system development, neurodegenerative processes, and oncogenesis. Regarding its role in cancer pathophysiology, hGDH2 promotes tumor cell survival especially under deprived conditions, such as glucose or glutamine depletion; Homo sapiens [Dimovasili 2021]
- structure-function analysis, overview. Structure comparison with isozyme hGDH1, comparison of open, semi-closed and closed conformations from apo-hGDH1 (PDB ID 1L1F) and hGDH2 (PDB ID 6G2U); Homo sapiens [Dimovasili 2021]
- structure-function analysis, overview. Structure comparison with isozyme hGDH2, comparison of open, semi-closed and closed conformations from apo-hGDH1 (PDB ID 1L1F) and hGDH2 (PDB ID 6G2U); Homo sapiens [Dimovasili 2021]

Expression:
- up-regulated (upregulation of hGDH1/2 expression occurs in cancer); Homo sapiens [Plaitakis 2017]

Localisation:
- chloroplast; Pisum sativum, Glycine max [Tsenova 1972, Mc Kenzie 1981b]
- chloroplast (glutamate dehydrogenase 2); Glycine max [Mc Kenzie 1981a]
- cytoplasm; Salinibacter ruber [Bonete 2003]
- endoplasmic reticulum; Homo sapiens [Zaganas 2009]
- endoplasmic reticulum (almost one third of GLDH serum originates from rough endoplasmic reticulum); Homo sapiens [Kravos 2008]
- membrane (peripheral membrane protein); Sus scrofa [Rajas 1993]
- mitochondrial matrix; Rattus norvegicus [Hamelin 2007]
- mitochondrion; Gallus gallus, Homo sapiens, Rattus norvegicus, Sus scrofa, Bos taurus, Lithobates catesbeianus, Squalus acanthias, Thunnus thynnus, Lemna minor, Dictyostelium discoideum, Sphagnum fallax, Mus musculus, Nicotiana plumbaginifolia, Arabidopsis thaliana [Smith 1975, Arnold 1971, Ehmke 1976, Langridge 1977, Heeschen 1997, Zhang 2004, Choi 2005, Zaganas 2009, Bao 2009, BRENDA reference 725866, Treberg 2010, Vazquez-Martinez 2017, Pajecka 2014, Terce-Laforgue 2013, Suzuki 2021, Plaitakis 2017, Dimovasili 2021]
- mitochondrion (more than two third of GLDH serum originates from mitochondria); Homo sapiens [Kravos 2008]
- nucleus; Bos taurus [Di Prisco 1974]
- rough endoplasmic reticulum (peripheral membrane protein); Rattus norvegicus [Lee 1999]
- synaptosome; Mus musculus [Bao 2009]

Source tissue:
- neoplastic cell; Homo sapiens [Plaitakis 2017]
- no expression in Sertoli cells; Homo sapiens [Spanaki 2017]
- no expression in hepaocyte; Homo sapiens [Spanaki 2017]
- the enzyme occurs in state L3 and adut nematodes; Haemonchus contortus [Umair 2012]
- adrenal (dense expression of both isoforms Gdh1 and Gdh2); Homo sapiens [Spanaki 2017]
- astrocyte; Homo sapiens [Plaitakis 2017, Dimovasili 2021]
- astrocyte (predominantly); Homo sapiens [Plaitakis 2003]
- blood; Homo sapiens [Kravos 2009]
- brain; Gallus gallus, Homo sapiens, Rattus norvegicus, Sus scrofa, Bos taurus, Lithobates catesbeianus, Squalus acanthias, Thunnus thynnus [Smith 1975, McCarthy 1985, Rajas 1993, Choi 1999, Kim 2003, Zhang 2004, Plaitakis 2003, Plaitakis 2017, Dimovasili 2021]
- brain (GLUD1 expression analysis); Mus musculus [Bao 2009]
- brain (expression of both isoforms Gdh1 and Gdh2); Homo sapiens [Spanaki 2017]
- brain (the enzyme is immunologically distinct from those of other mammalian brains); Homo sapiens [Jang 2003]
- carcinoma cell; Homo sapiens [Dimovasili 2021]
- carcinoma cell (upregulation of hGDH1/2 expression occurs in cancer); Homo sapiens [Plaitakis 2017]
- cerebral cortex; Homo sapiens [Plaitakis 2017]
- commercial preparation; Bos taurus [Gomes 2013]
- fat body; Tenebrio molitor [Teller 1988]
- glioma cell (gene expression profiling reveals that GLUD2 is selectively and consistently upregulated in glioma cells harboring IDH mutations); Homo sapiens [Plaitakis 2017]
- heart; Gallus gallus, Homo sapiens, Rattus norvegicus, Sus scrofa, Bos taurus, Lithobates catesbeianus, Squalus acanthias, Thunnus thynnus [Smith 1975, Islam 2010]
- hippocampus; Mus musculus [Bao 2009]
- intestinal mucosa; Gallus gallus, Homo sapiens, Rattus norvegicus, Sus scrofa, Bos taurus, Lithobates catesbeianus, Squalus acanthias, Thunnus thynnus [Smith 1975]
- kidney; Gallus gallus, Homo sapiens, Rattus norvegicus, Sus scrofa, Bos taurus, Lithobates catesbeianus, Squalus acanthias, Thunnus thynnus, Xenopus laevis [Smith 1975, Lee 1974, Islam 2010, Plaitakis 2017]
- kidney (expression of both isoforms Gdh1 and Gdh2); Homo sapiens [Spanaki 2017]
- larva; Tenebrio molitor [Teller 1988]
- leaf; Pisum sativum, Glycine max, Arabidopsis thaliana [Tsenova 1972, Mc Kenzie 1981b, Suzuki 2021]
- leukocyte; Homo sapiens [Kravos 2009]
- liver; Gallus gallus, Homo sapiens, Rattus norvegicus, Sus scrofa, Bos taurus, Lithobates catesbeianus, Squalus acanthias, Thunnus thynnus, Anguilla anguilla, dogfish, Xenopus laevis [Smith 1975, Olson 1952, Silverstein 1974, Di Prisco 1974, Hornby 1984, Tang 1992, Arnold 1971, Piszkiewicz 1971, Nemat-Gorgani 1977, Veronese 1976, Electricwala 1979, Graham 1985, McCarthy 1985, Kim 1990, Lee 1974, Rajas 1993, Lee 1999, Thatcher 2001, Zaganas 2002b, Forde 2005, Hamelin 2007, Treberg 2010, Vazquez-Martinez 2017, Gomes 2013, Plaitakis 2017]
- liver (from euthermic, 37°C body temperature, and hibernating, 5°C body temperature, animals); Urocitellus richardsonii [Thatcher 2001]
- liver (high expression of isoform Gdh1); Homo sapiens [Spanaki 2017]
- mesophyll; Arabidopsis thaliana [Suzuki 2021]
- nerve; Homo sapiens [Choi 2007a, Kanavouras 2007]
- neuron; Mus musculus, Homo sapiens [Bao 2009, Dimovasili 2021]
- ovary (both hGDH1 and hGDH2 are densely expressed in estrogen producing cells); Homo sapiens [Spanaki 2017]
- pancreas; Rattus norvegicus [Islam 2010]
- placenta (both hGDH1 and hGDH2 are densely expressed in estrogen producing cells); Homo sapiens [Spanaki 2017]
- root; Arabidopsis thaliana [Marchi 2014]
- seed; Glycine max [Mc Kenzie 1981a]
- seed (glutamate dehydrogenase 1 is found only in the developing seed); Glycine max [Mc Kenzie 1981b]
- Sertoli cell; Homo sapiens [Plaitakis 2017]
- Sertoli cell (strong expression 0f isoform Gdh2); Homo sapiens [Spanaki 2017]
- serum; Homo sapiens [Kravos 2008]
- skeletal muscle; Rattus norvegicus [Islam 2010]
- striatum; Mus musculus [Bao 2009]
- testis; Homo sapiens [Kanavouras 2007, Plaitakis 2017]
- testis (expression of both isoforms Gdh1 and Gdh2); Homo sapiens [Spanaki 2017]
- vascular bundle; Arabidopsis thaliana [Suzuki 2021]

Enzyme: EC 1.4.1.3: glutamate dehydrogenase [NAD(P)+].

References:
[Smith 1975] Smith, E.L.; Austen, B.M.; Blumenthal, K.M.; Nyc, J.F. Glutamate dehydrogenase (1975), The Enzymes, 3rd Ed. (Boyer, P. D. , ed. ), 11, 293-367.
[Olson 1952] Olson, J.A.; Anfinsen, C.B. The crystallization and characterization of L-glutamate acid dehydrogenase (1952), J. Biol. Chem., 197, 67-79.
[Tsenova 1972] Tsenova, E.N. Isolation and properties of glutamate dehydrogenase from pea chloroplasts (1972), Enzymologia, 43, 397-408.
[Silverstein 1974] Silverstein, E. Equilibrium kinetic study of bovine liver glutamate dehydrogenase at high pH (1974), Biochemistry, 13, 3750-3754.
[Di Prisco 1974] Di Prisco, G.; Garofano, F. Purification and some properties of glutamate dehydrogenase from ox liver nuclei (1974), Biochem. Biophys. Res. Commun., 58, 683-689.
[Hornby 1984] Hornby, D.P.; Aitchison, M.J.; Engel, P.C. The kinetic mechanism of ox liver glutamate dehydrogenase in the presence of the allosteric effector ADP. The oxidative deamination of L-glutamate (1984), Biochem. J., 223, 161-168.
[Tang 1992] Tang, M.Q.; Ando, S.; Yamada, S.; Hayashi, S. The trypsin-catalyzed activation of glutamate dehydrogenase purified from eel liver (1992), J. Biochem., 111, 655-661.
[Arnold 1971] Arnold, H.; Maier, K.P. Glutamate dehydrogenase from rat liver (1971), Biochim. Biophys. Acta, 251, 133-140.
[Piszkiewicz 1971] Piszkiewicz, D.; Smith, E.L. Bovine liver glutamate dehydrogenase. Equilibria and kinetics of inactivation by pyridoxal (1971), Biochemistry, 10, 4538-4544.
[Nemat-Gorgani 1977] Nemat-Gorgani, M.; Dodd, G. The interaction of phospholipid membranes and detergents with glutamate dehydrogenase (1977), Eur. J. Biochem., 74, 129-137.
[Ehmke 1976] Ehmke, A.; Hartmann, T. Properties of glutamate dehydrogenase from Lemna minor (1976), Phytochemistry, 15, 1611-1617.
[Langridge 1977] Langridge, W.H.R.; Komuniecki, P.; DeToma, F.J. Isolation and regulatory properties of two glutamate dehydrogenases from the cellular slime mold Dictyostelium discoideum (1977), Arch. Biochem. Biophys., 178, 581-587.
[Veronese 1976] Veronese, F.M.; Bevilacqua, R.; Boccu, E.; Brown, D.M. Purification, characteristics and sequence of a peptide containing an essential lysine residue (1976), Biochim. Biophys. Acta, 445, 1-13.
[Mc Kenzie 1981a] Mc Kenzie, E.A.; Copeland, L.; Lees, E.M. Glutamate dehydrogenase activity in developing soybean seed: kinetic properties of three forms of the enzyme (1981), Arch. Biochem. Biophys., 212, 298-305.
[Mc Kenzie 1981b] Mc Kenzie, E.A.; Lees, E.M. Glutamate dehydrogenase activity in developing soybean seed: isolation and characterization of three forms of the enzyme (1981), Arch. Biochem. Biophys., 212, 290-297.
[Kimura 1977] Kimura, K.; Miyakawa, A.; Imai, T.; Sasakawa, T. Glutamate dehydrogenase from Bacillus subtilis PCI 219. I. Purification and properties (1977), J. Biochem., 81, 467-476.
[Electricwala 1979] Electricwala, A.H.; Dickinson, F.M. Kinetic studies of dogfish liver glutamate dehydrogenase (1979), Biochem. J., 177, 449-459.
[Graham 1985] Graham, L.D.; Griffin, T.O.; Beatty, R.E.; McCarthy, A.D.; Tipton, K.F. Purification of liver glutamate dehydrogenase by affinity precipitation and studies on its denaturation (1985), Biochim. Biophys. Acta, 828, 266-269.
[McCarthy 1985] McCarthy, A.D.; Tipton, K.F. Ox glutamate dehydrogenase. Comparison of the kinetic properties of native and proteolysed preparations (1985), Biochem. J., 230, 95-99.
[Kim 1990] Kim, H.; Haley, B.E. Synthesis and properties of 2-azido-NAD+. A study of interaction with glutamate dehydrogenase (1990), J. Biol. Chem., 265, 3636-3641.
[Yamamoto 1987b] Yamamoto, I.; Saito, H.; Ishimoto, M. Comparison of properties of glutamate dehydrogenases in members of the Bacteroides fragilis group (1987), J. Gen. Appl. Microbiol., 33, 429-436.
[Saito 1988] Saito, H.; Yamamoto, I.; Ishimoto, M. Reversible inactivation of glutamate dehydrogenase in Bacteroides fragilis: purification and characterization of high activity- and low activity-enzymes (1988), J. Gen. Appl. Microbiol., 34, 377-385.
[Schinkinger 1991] Schinkinger, M.F.; Redl, B.; Stöffler, G. Purification and properties of an extreme thermostable glutamate dehydrogenase from the archaebacterium Sulfolobus solfataricus (1991), Biochim. Biophys. Acta, 1073, 142-148.
[Moyano 1992] Moyano, E.; Cardenas, J.; Munoz-Blanco, J. Purification and properties of three NAD(P)+ isozymes of L-glutamate dehydrogenase of Chlamydomonas reinhardtii (1992), Biochim. Biophys. Acta, 1119, 63-68.
[Lee 1974] Lee, A.R.; Balinsky, J.B. A kinetic study of glutamate dehydrogenase from xenopus laevis (1974), Int. J. Biochem., 5, 795-805.
[Teller 1988] Teller, J.K. Purification and some properties of glutamate dehydrogenase from the mealworm fat body (1988), Insect Biochem., 18, 101-106.
[Rajas 1993] Rajas, F.; Rousset, B. A membrane-bound form of glutamate dehydrogenase possesses an ATP-dependent high-affinity microtubule-binding activity (1993), Biochem. J., 295, 447-455.
[Diruggiero 1995] Diruggiero, J.; Robb, F.T. Expression and in vitro assembly of recombinant glutamate dehydrogenase from the hyperthermophilic archaeon Pyrococcus furiosus (1995), Appl. Environ. Microbiol., 61, 159-164.
[Heeschen 1997] Heeschen, V.; Gerendas, J.; Richter, C.P.; Rudolph, H. Glutamate dehydrogenase of Sphagnum (1997), Phytochemistry, 45, 881-887.
[Choi 1999] Choi, S.Y.; Hong, J.W.; Song, M.S.; Jeon, S.G.; Bahn, J.H.; Lee, B.R.; Ahn, J.Y.; Cho, S.W. Different antigenic reactivities of bovine brain glutamate dehydrogenase isoproteins (1999), J. Neurochem., 72, 2162-2169.
[Lee 1999] Lee, W.K.; Shin, S.; Cho, S.S.; Park, J.S. Purification and characterization of glutamate dehydrogenase as another isoprotein binding to the membrane of rough endoplasmic reticulum (1999), J. Cell. Biochem., 76, 244-253.
[Ahn 2000] Ahn, J.Y.; Lee, K.S.; Choi, S.Y.; Cho, S.W. Regulatory properties of glutamate dehydrogenase from Sulfolobus solfataricus (2000), Mol. Cells, 10, 25-31.
[Thatcher 2001] Thatcher, B.J.; Storey, K.B. Glutamate dehydrogenase from liver of euthermic and hibernating Richardson's ground squirrels: Evidence for two distinct enzyme forms (2001), Biochem. Cell Biol., 79, 11-19.
[Fang 2002] Fang, J.; Hsu, B.Y.L.; MacMullen, C.M.; Poncz, M.; Smith, T.J.; Stanley, C.A. Expression, purification and characterization of human glutamate dehydrogenase (GDH) allosteric regulatory mutations (2002), Biochem. J., 363, 81-87.
[Jang 2003] Jang, S.H.; Kim, A.Y.; Bahn, J.H.; Eum, W.S.; Kim, D.W.; Park, J.; Lee, K.S.; Kang, T.C.; Won, M.H.; Kang, J.H.; Kwon, O.S.; Yoon, H.Y.; Lee, E.Y.; Cho, S.W.; Choi, S.Y. Human glutamate dehydrogenase is immunologically distinct from other mammalian orthologues (2003), Exp. Mol. Med., 35, 249-256.
[Bonete 2003] Bonete, M.J.; Perez-Pomares, F.; Diaz, S.; Ferrer, J.; Oren, A. Occurrence of two different glutamate dehydrogenase activities in the halophilic bacterium Salinibacter ruber (2003), FEMS Microbiol. Lett., 226, 181-186.
[Kim 2003] Kim, D.W.; Eum, W.S.; Jang, S.H.; Yoon, C.S.; Kim, Y.H.; Choi, S.H.; Choi, H.S.; Kim, S.Y.; Kwon, H.Y.; Kang, J.H.; Kwon, O.s.; Cho, S.w.; Park, J.; Choi, S.Y. Molecular gene cloning, expression, and characterization of bovine brain glutamate dehydrogenase (2003), J. Biochem. Mol. Biol., 36, 545-551.
[Zaganas 2002b] Zaganas, I.; Spanaki, C.; Karpusas, M.; Plaitakis, A. Substitution of Ser for Arg-443 in the regulatory domain of human housekeeping (GLUD1) glutamate dehydrogenase virtually abolishes basal activity and markedly alters the activation of the enzyme by ADP and L-leucine (2002), J. Biol. Chem., 277, 46552-46558.
[Zhang 2004] Zhang, X.; Vincent, A.S.; Halliwell, B.; Wong, K.P. A mechanism of sulfite neurotoxicity: direct inhibition of glutamate dehydrogenase (2004), J. Biol. Chem., 279, 43035-43045.
[Plaitakis 2003] Plaitakis, A.; Spanaki, C.; Mastorodemos, V.; Zaganas, I. Study of structure-function relationships in human glutamate dehydrogenases reveals novel molecular mechanisms for the regulation of the nerve tissue-specific (GLUD2) isoenzyme (2003), Neurochem. Int., 43, 401-410.
[Forde 2005] Forde, J.; Oakey, L.; Jennings, L.; Mulcahy, P. Fundamental differences in bioaffinity of amino acid dehydrogenases for N6- and S6-linked immobilized cofactors using kinetic-based enzyme-capture strategies (2005), Anal. Biochem., 338, 102-112.
[Choi 2005] Choi, M.M.; Huh, J.W.; Yang, S.J.; Cho, E.H.; Choi, S.Y.; Cho, S.W. Identification of ADP-ribosylation site in human glutamate dehydrogenase isozymes (2005), FEBS Lett., 579, 4125-4130.
[Kravos 2008] Kravos, M.; Malesic, I. Kinetics and isoforms of serum glutamate dehydrogenase in alcoholics (2008), Alcohol Alcohol., 43, 281-286.
[Hamelin 2007] Hamelin, M.; Mary, J.; Vostry, M.; Friguet, B.; Bakala, H. Glycation damage targets glutamate dehydrogenase in the rat liver mitochondrial matrix during aging (2007), FEBS J., 274, 5949-5961.
[Choi 2007a] Choi, M.M.; Kim, E.A.; Choi, S.Y.; Kim, T.U.; Cho, S.W.; Yang, S.J. Inhibitory properties of nerve-specific human glutamate dehydrogenase isozyme by chloroquine (2007), J. Biochem. Mol. Biol., 40, 1077-1082.
[Kanavouras 2007] Kanavouras, K.; Mastorodemos, V.; Borompokas, N.; Spanaki, C.; Plaitakis, A. Properties and molecular evolution of human GLUD2 (neural and testicular tissue-specific) glutamate dehydrogenase (2007), J. Neurosci. Res., 85, 1101-1109.
[Kravos 2009] Kravos, M.; Malesic, I. Changes in leukocyte Glutamate Dehydrogenase activity in alcoholics upon break in alcohol consumption (2009), Clin. Biochem., 43, 272-277.
[Islam 2010] Islam, M.M.; Nautiyal, M.; Wynn, R.M.; Mobley, J.A.; Chuang, D.T.; Hutson, S.M. The branched chain amino acid (BCAA) metabolon: Interaction of glutamate dehydrogenase with the mitochondrial branched chain aminotransferase (BCATm) (2010), J. Biol. Chem., 285, 265-276.
[Zaganas 2009] Zaganas, I.; Kanavouras, K.; Mastorodemos, V.; Latsoudis, H.; Spanaki, C.; Plaitakis, A. The human GLUD2 glutamate dehydrogenase: localization and functional aspects (2009), Neurochem. Int., 55, 52-63.
[Bao 2009] Bao, X.; Pal, R.; Hascup, K.N.; Wang, Y.; Wang, W.T.; Xu, W.; Hui, D.; Agbas, A.; Wang, X.; Michaelis, M.L.; Choi, I.Y.; Belousov, A.B.; Gerhardt, G.A.; Michaelis, E.K. Transgenic expression of Glud1 (glutamate dehydrogenase 1) in neurons: in vivo model of enhanced glutamate release, altered synaptic plasticity, and selective neuronal vulnerability (2009), J. Neurosci., 29, 13929-13944.
[Amenabar 2012] Amenabar, M.J.; Blamey, J.M. Purification and characterization of a thermostable glutamate dehydrogenase from a thermophilic bacterium isolated from a sterilization drying oven (2012), BMB Rep., 45, 91-95.
[Umair 2012] Umair, S.; Knight, J.S.; Patchett, M.L.; Bland, R.J.; Simpson, H.V. Nucleotide allosteric regulation of the glutamate dehydrogenases of Teladorsagia circumcincta and Haemonchus contortus (2012), Comp. Biochem. Physiol. B, 161, 255-260.
[Tomita 2011] Tomita, T.; Kuzuyama, T.; Nishiyama, M. Structural basis for leucine-induced allosteric activation of glutamate dehydrogenase (2011), J. Biol. Chem., 286, 37406-37413.
[BRENDA reference 725866] BRENDA reference 725866 
[Treberg 2010] Treberg, J.R.; Brosnan, M.E.; Brosnan, J.T. The simultaneous determination of NAD(H) and NADP(H) utilization by glutamate dehydrogenase (2010), Mol. Cell. Biochem., 344, 253-259.
[Ando 2016] Ando, T.; Sugawara, Y.; Nishio, R.; Murakami, M.; Isogai, E.; Yoneyama, H. Cloning and characterization of the glutamate dehydrogenase gene in Streptococcus bovis (2016), Anim. Sci. J., 88, 1027-1033 .
[Vazquez-Martinez 2017] Vazquez-Martinez, O.; Mendez, I.; Turrubiate, I.; Valente-Godinez, H.; Perez-Mendoza, M.; Garcia-Tejada, P.; Diaz-Munoz, M. Restricted feeding modulates the daily variations of liver glutamate dehydrogenase activity, expression, and histological location (2017), Exp. Biol. Med. (Maywood), 242, 945-952 .
[Gomes 2013] Gomes, S.; Dolezalova, J.; Araujo, A.; Couto, C.; Montenegro, M. Glutamate sol-gel amperometric biosensor based on co-immobilised NADP + and glutamate dehydrogenase (2013), J. Anal. Chem., 68, 794-800 .
[Yokooji 2013] Yokooji, Y.; Sato, T.; Fujiwara, S.; Imanaka, T.; Atomi, H. Genetic examination of initial amino acid oxidation and glutamate catabolism in the hyperthermophilic archaeon Thermococcus kodakarensis (2013), J. Bacteriol., 195, 1940-1948 .
[Pajecka 2014] Pajecka, K.; Nielsen, C.W.; Hauge, A.; Zaganas, I.; Bak, L.K.; Schousboe, A.; Plaitakis, A.; Waagepetersen, H.S. Glutamate dehydrogenase isoforms with N-terminal (His)6- or FLAG-tag retain their kinetic properties and cellular localization (2014), Neurochem. Res., 39, 487-499 .
[Spanaki 2017] Spanaki, C.; Kotzamani, D.; Plaitakis, A. Widening spectrum of cellular and subcellular expression of human GLUD1 and GLUD2 glutamate dehydrogenases suggests novel functions (2017), Neurochem. Res., 42, 92-107 .
[Terce-Laforgue 2013] Terce-Laforgue, T.; Bedu, M.; Dargel-Grafin, C.; Dubois, F.; Gibon, Y.; Restivo, F.M.; Hirel, B. Resolving the role of plant glutamate dehydrogenase II. Physiological characterization of plants overexpressing the two enzyme subunits individually or simultaneously (2013), Plant Cell Physiol., 54, 1635-1647 .
[Marchi 2014] Marchi, L.; Polverini, E.; Degola, F.; Baruffini, E.; Restivo, F.M. Glutamate dehydrogenase isoenzyme 3 (GDH3) of Arabidopsis thaliana is less thermostable than GDH1 and GDH2 isoenzymes (2014), Plant Physiol. Biochem., 83, 225-231 .
[Tomita 2019] Tomita, T.; Matsushita, H.; Yoshida, A.; Kosono, S.; Yoshida, M.; Kuzuyama, T.; Nishiyama, M. Glutamate dehydrogenase from Thermus thermophilus is activated by AMP and leucine as a complex with catalytically inactive adenine phosphoribosyltransferase homolog (2019), J. Bacteriol., 201, e00710-18 .
[Suzuki 2021] Suzuki, A. Glutamate synthase and amino acid synthesis in higher plants (2021), Adv. Bot. Res., 100, 129 .
[Plaitakis 2017] Plaitakis, A.; Kalef-Ezra, E.; Kotzamani, D.; Zaganas, I.; Spanaki, C. The glutamate dehydrogenase pathway and its roles in cell and tissue biology in health and disease (2017), Biology, 6, 11 .
[Dimovasili 2021] Dimovasili, C.; Fadouloglou, V.E.; Kefala, A.; Providaki, M.; Kotsifaki, D.; Kanavouras, K.; Sarrou, I.; Plaitakis, A.; Zaganas, I.; Kokkinidis, M. Crystal structure of glutamate dehydrogenase 2, a positively selected novel human enzyme involved in brain biology and cancer pathophysiology (2021), J. Neurochem., 157, 802-815 .